Reaction: Alkane (MNXM730254) + O2 (MNXM735438) + 2 Reduced rubredoxin (MNXM739109) = Primary alcohol (MNXM730356) + 2 Oxidized rubredoxin (MNXM739057) + H2O (WATER)
Not balanced or not checked.
Compounds:
- Alkane (MNXM730254; keggC:C01371), H4*, charge 0, SMILES [H][*]([H])([H])[H]
- O2 (MNXM735438; chebi:15379), O2, charge 0, SMILES O=O
- Reduced rubredoxin (MNXM739109; keggC:C00340)
- Primary alcohol (MNXM730356; keggC:C00226), CH3O*, charge 0, SMILES [*]CO
- Oxidized rubredoxin (MNXM739057; keggC:C00435)
- H2O (WATER; mnx:WATER), H2O, charge 0, SMILES [H]O[H]

The same reaction in each source database:
- KEGG: Alkane + 2 Reduced rubredoxin + Oxygen + 2 H+ <=> 2 Oxidized rubredoxin + Primary alcohol + H2O

Names: alkane,reduced-rubredoxin:oxygen 1-oxidoreductase; alkane 1-monooxygenase
EC numbers: 1.14.15.3 (alkane 1-monooxygenase)
Source identifiers: KEGG R02281
MetaNetX MNXR107427
